HGS (hepatocyte growth factor-regulated tyrosine kinase substrate)
Signalling relations curated in SPIKE. Organism: Homo sapiens.

- Interacts with: OLFM2 (Y2H) [PMID 16169070]; DLG4 (IP) [PMID 16713569]; STAM (IP) [PMID 16189514, 16713569]; ATP6V0D1 (IP) [PMID 16713569]; CD101 (Y2H) [PMID 16169070]; FLNC (IP) [PMID 16713569]; APC (Y2H) [PMID 20936779]; UROD (IP) [PMID 16713569]; UBE2I (IP) [PMID 16189514, 16713569]; UBC [PMID 11916981]; UBA52 (IP) [PMID 16713569]; PIK3R1 (IP) [PMID 16713569]; CCDC33 (Y2H) [PMID 16189514, 17145710]; MEIS2 (IP) [PMID 16713569]; MET (IP) [PMID 16713569]; VPS35 (IP) [PMID 16713569]; UBQLN4 (IP) [PMID 16713569]; LDOC1 (IP) [PMID 16189514, 16713569]; DTNBP1 (IP) [PMID 16713569]; NEDD4 (IP) [PMID 12230472, 16713569]; CEP55 (Y2H) [PMID 17853893]; NFKBIA (IP) [PMID 16713569]; NF2 (IP) [PMID 16713569]; DAZAP2 (IP) [PMID 16189514, 16713569]; TBC1D17 (IP) [PMID 16713569]
- Interacts with: PAK1 (IP) [PMID 16713569]; PAX6 (IP) [PMID 16713569]; CTBP2 (IP) [PMID 16713569]; USHBP1 (IP) [PMID 16189514, 16713569]; RAB14 [PMID 16962593]; COG7 (IP) [PMID 16713569]; TFIP11 (IP) [PMID 16713569]; CLTC (IP) [PMID 16713569]; NAPA (IP) [PMID 16713569]; BEGAIN (Y2H) [PMID 16189514]; TOM1L1 (Y2H) [PMID 15611048]; TOM1 (Y2H) [PMID 15611048]; HAP1 (IP) [PMID 16713569]; MED7 (IP) [PMID 16189514, 16713569]; ARHGEF11 (IP) [PMID 16713569]; CDK2 (IP) [PMID 16713569]; NMI (IP) [PMID 16189514, 16713569]; EXOC7 (IP) [PMID 16189514, 16713569]; GGA1 (Y2H) [PMID 15611048]; TADA2A (IP) [PMID 16189514, 16713569]; MAP3K7 (IP) [PMID 16713569]; SPTBN1 (IP) [PMID 16713569]; ANXA7 (IP) [PMID 16713569]; SNX1 (IP) [PMID 16713569]; UBQLN1 (IP) [PMID 16189514, 16713569]
- Interacts with: TSG101 (IP) [PMID 12802020, 16713569]; MIF4GD (Y2H) [PMID 16189514, 17145710]; TRIO (IP) [PMID 16713569]; TRAF6 (IP) [PMID 17353931]; HEBP1 (Y2H) [PMID 16189514]; STAM2 (IP) [PMID 15113837, 16189514, 16713569]; GKAP1 (IP) [PMID 16189514, 16713569]; MAPK14 (Y2H) [PMID 18624398]; GFI1B (IP) [PMID 16713569]; LYST (IP) [PMID 16713569]; GGA3 (Y2H) [PMID 15611048]; DIAPH2 (IP) [PMID 16713569]; HADHA (IP) [PMID 16713569]; GGA2 (Y2H) [PMID 15611048]; KRT18 (IP) [PMID 16189514, 16713569]; KRT19 (IP) [PMID 16189514, 16713569]; ACTN1 (IP) [PMID 16713569]; EXOC8 (IP) [PMID 16189514, 16713569]; LURAP1 (Y2H) [PMID 17145710]; AMPH (IP) [PMID 16713569]; EPS15 (IP) [PMID 16713569]; EHMT2 (IP) [PMID 16189514, 16713569]